# ATP:polyphenol, water phosphotransferase
KEGG reaction R13682

[Equation]
Genistein + ATP + H2O <=> Genistein 4'-O-phosphate + AMP + Orthophosphate

[Pathways]
* Degradation of flavonoids (map00946)

[Enzymes]
* phenolic phosphate synthase (EC 2.7.9.7)

[Orthologs]
* phenolic phosphate synthase (fpsC, K29106)
